Automatic matches of the figure's words to Homo sapiens gene names (unchecked): BRAF, MET, EGFR

Caption: (A) Second-site mutations can reinstate oncogene function while abrogating inhibitor activity, as exemplified by BCR-ABL gatekeeper mutations as an inhibitor resistance mechanism. (B) Mutations in oncogene pathway components can reinstate pathway signaling despite continued oncogene inhibition, as exemplified by MAP2K1 mutations as a resistance mechanism for BRAF inhibitors. (C) Mutational or non-mutational activation of bypass signaling pathways can render cancer cells independent of the original oncogene, as exemplified by MET activation as a resistance mechanism for EGFR inhibition.
Paper: Oncogene addiction: pathways of therapeutic response, resistance, and road maps toward a cure. Raymond Pagliarini, et al. EMBO Rep. 2015 Mar;16(3):280-296. PMC4364868, F1
Pathway figure: Oncogene addiction: pathways of therapeutic response, resistance, and road maps toward a cure
